Data on one enzyme class from the literature (BRENDA)

Howell, S.; Barnaby, R.J.; Rowe, T.; Ragan, C.I.; Gee, N.S. Evidence for at least four different inositol bisphosphatases in bovine brain (1989), Eur. J. Biochem., 183, 169-172.
Organisms: Bos taurus
Natural substrates and products: D-myo-inositol 3,4-bisphosphate + H2O -> D-myo-inositol 4-phosphate + phosphate
Metals and ions: no Mg2+ requirement
Inhibitors (-): (NH4)2SO4; 5,5'-dithiobis(nitrobenzoic acid); KCl (moderate salt concentrations); KNO3; no inhibition by Li+
Localisation: cytosol
Source tissue: brain
pH optimum: 7.6

Munday, A.D.; Norris, F.A.; Caldwell, K.K.; Brown, S.; Majerus, P.W.; Mitchell, C.A. The inositol polyphosphate 4-phosphatase forms a complex with phosphatidylinositol 3-kinase in human platelet cytosol (1999), Proc. Natl. Acad. Sci. USA, 96, 3640-3645.
Organisms: Homo sapiens
Localisation: cytosol
Source tissue: platelet
Subunits: x * 104000, SDS-PAGE, enzyme forms a complex with phosphatidylinositiol 3-kinase
Molecular weight: 104000 Da (x * 104000, SDS-PAGE, enzyme forms a complex with phosphatidylinositiol 3-kinase)

Norris, F.A.; Auethavekiat, V.; Majerus, P.W. The isolation and characterization of cDNA encoding human and rat brain inositol polyphosphate 4-phosphatase (1995), J. Biol. Chem., 270, 16128-16133.
Organisms: Homo sapiens, Rattus norvegicus
Substrates and products: 1-phosphatidyl-1D-myo-inositol 3,4-bisphosphate + H2O -> 1-phosphatidyl-1D-myo-inositol 3-phosphate + phosphate [Homo sapiens, Rattus norvegicus]; D-myo-inositol 1,3,4-trisphosphate + H2O -> D-myo-inositol 3,4-bisphosphate + phosphate [Homo sapiens, Rattus norvegicus]; D-myo-inositol 3,4-bisphosphate + H2O -> D-myo-inositol 4-phosphate + phosphate [Homo sapiens, Rattus norvegicus]; no substrate: inositol 1,4-bisphosphate [Homo sapiens, Rattus norvegicus]
Source tissue: brain [Homo sapiens, Rattus norvegicus]; highest levels of enzyme in brain, heart, skeletal muscle and spleen [Rattus norvegicus]
Subunits: x * 105600, deduced from gene sequence [Rattus norvegicus]; x * 105700, deduced from gene sequence [Homo sapiens]
Molecular weight: 105600 Da (x * 105600, deduced from gene sequence) [Rattus norvegicus]; 105700 Da (x * 105700, deduced from gene sequence) [Homo sapiens]

Norris, F.A.; Atkins, R.C.; Majerus, P.W. The cDNA cloning and characterization of inositol polyphosphate 4-phosphatase type II. Evidence for conserved alternative splicing in the 4-phosphatase family (1997), J. Biol. Chem., 272, 23859-23864.
Organisms: Homo sapiens, Rattus norvegicus
Substrates and products: 1-phosphatidyl-1D-myo-inositol 3,4-bisphosphate + H2O -> 1-phosphatidyl-1D-myo-inositol 3-phosphate + phosphate [Homo sapiens, Rattus norvegicus]; D-myo-inositol 1,3,4-trisphosphate + H2O -> D-myo-inositol 3,4-bisphosphate + phosphate [Homo sapiens, Rattus norvegicus]; D-myo-inositol 3,4-bisphosphate + H2O -> D-myo-inositol 4-phosphate + phosphate [Homo sapiens, Rattus norvegicus]
Inhibitors (-): Inositol hexakisphosphate (50% inhibition at 0.05 mM) [Homo sapiens, Rattus norvegicus]
KM: 0.028 mM for D-myo-Inositol 3,4-bisphosphate [Homo sapiens]; 0.034 mM for D-myo-Inositol 1,3,4-trisphosphate [Rattus norvegicus]; 0.039 mM for D-myo-Inositol 3,4-bisphosphate [Rattus norvegicus]; 0.046 mM for D-myo-Inositol 1,3,4-trisphosphate [Homo sapiens]
pH optimum: 7-8 [Homo sapiens, Rattus norvegicus]

Norris, F.A.; Atkins, R.C.; Majerus, P.W. Inositol polyphosphate 4-phosphatase is inactivated by calpain-mediated proteolysis in stimulated human platelets (1997), J. Biol. Chem., 272, 10987-10989.
Organisms: Homo sapiens
Natural substrates and products: calpain-mediated inhibition of enzyme is involved in the phosphatidylinositol 3,4-bisphosphate accumulation in thrombin-stimulated platelets
Application: medicine (calpain-mediated inhibition of enzyme is involved in the phosphatidylinositol 3,4-bisphosphate accumulation in thrombin-stimulated platelets)

Ivetac, I.; Munday, A.D.; Kisseleva, M.V.; Zhang, X.M.; Luff, S.; Tiganis, T.; Whisstock, J.C.; Rowe, T.; Majerus, P.W.; Mitchell, C.A. The type Ialpha inositol polyphosphate 4-phosphatase generates and terminates phosphoinositide 3-kinase signals on endosomes and the plasma membrane (2005), Mol. Biol. Cell, 16, 2218-2233.
Organisms: Homo sapiens
Substrates and products: 1-phosphatidyl-1D-myo-inositol 3,4-bisphosphate + H2O -> 1-phosphatidyl-1D-myo-inositol 3-phosphate + phosphate
Localisation: endosome (early and recycling endosome); plasma membrane (and endosome, after growth factor stimulation)
Variants: C2-domain deletion mutant, loss of enzyme activity, no localization to endosomes, no TAPP1 PH domain membrane recruitment

Sharma, M.; Batra, J.; Mabalirajan, U.; Sharma, S.; Nagarkatti, R.; Aich, J.; Sharma, S.K.; Niphadkar, P.V.; Ghosh, B. A genetic variation in inositol polyphosphate 4 phosphatase A enhances susceptibility to asthma (2008), Am. J. Respir. Crit. Care Med., 177, 712-719.
Organisms: Homo sapiens
Source tissue: blood platelet
Variants: a nonsynonymous single nucleotide polymorphism +110832A/G (Thr/Ala) present within a PEST sequence (peptide sequence rich in proline, glutamic acid, serine and threonine), shows a significant association with atopic asthma. INPP4A alpha3 protein variant from platelets of individuals with AA genotype is found to be more susceptible to degradation, whereas the protein from individuals with GG genotype is less susceptible. Also, the basal levels of INPP4A protein in platelets from individuals with AA genotypes is found to be lower, suggesting poor stability in vivo as well
Application: medicine (INPP4A is identified as a novel asthma candidate gene)

Jeynov, B.; Lay, D.; Schmidt, F.; Tahirovic, S.; Just, W.W. Phosphoinositide synthesis and degradation in isolated rat liver peroxisomes (2006), FEBS Lett., 580, 5917-5924.
Organisms: Rattus norvegicus
Substrates and products: 1-phosphatidyl-1D-myo-inositol 3,4-bisphosphate + H2O -> 1-phosphatidyl-1D-myo-inositol 3-phosphate + phosphate
Inhibitors (-): by using a cocktail of phosphatase inhibitors containing vanadate, molybdate, imidazole, fluoride and tartrate these inhibitors remarkably change the pattern of peroxisomal phosphoinositides
Localisation: peroxisome
Source tissue: liver

Barnache, S.; Le Scolan, E.; Kosmider, O.; Denis, N.; Moreau-Gachelin, F. Phosphatidylinositol 4-phosphatase type II is an erythropoietin-responsive gene (2006), Oncogene, 25, 1420-1423.
Organisms: Mus musculus
Source tissue: phosphatidylinositol 4-phosphatase type II gene expression is turned off in malignant proerythroblasts of spi-1/PU.1 transgenic mice developing erythroleukemia. Stimulation of malignant cells with erythropoetin inudces PI-4-phosphatase II transcription pointing this gene as an erythropoetin-responsive gene
Application: medicine (physiological role of PI-4-phosphatase II in the proerythroblast by controlling erythropoetin-resonsiveness through a negative regualtion of the PI3K/Akt pathway is demonstrated)

Thole, J.M.; Vermeer, J.E.; Zhang, Y.; Gadella, T.W.; Nielsen, E. Root hair defective4 encodes a phosphatidylinositol-4-phosphate phosphatase required for proper root hair development in Arabidopsis thaliana (2008), Plant Cell, 20, 381-395.
Organisms: Arabidopsis thaliana
Substrates and products: phosphatidylinositol-4-phosphate + H2O -> ? (prefered substrate)
Localisation: membrane (RHD4 is selectively recruited to RabA4-blabeled membranes that are involved in polarized expansion of root hair cells. In conjunction with the phosphoinositide kinase PI-4Kb1, RHD4 regulates the accumulation of phosphatidylinositol-4-phosphate on membrane compartments at the tips of growing root hairs)
Source tissue: root hair
Variants: G449S (rhd4-2 mutant containing a mutation in motif VII of the SAC phosphatase domain, reduces the phosphatidylinositol-4-phosphate phosphatase activity to residual levels); rhd4-1 mutant, mutation results in root hairs that are shorter and randomly form bulges along their length. Stochastic loss and recovery of the RabA4b compartment in the tips of growing root hairs, altered subcellular distribution of phosphatidylinositol-4-phosphate within the root hair cell. EYFPRHD4 is capable of rescuing the rhd4-1 mutant phenotype
Cloning: wild-type RHD4 and the mutant rhd4-2 N-terminal catalytic domains expressed from Escherichia coli Rosetta cells or BL21 cells as GST fusion proteins. EYFP-wild-type fusion protein transformed into Arabidopsis under control of the native RHD4 promoter
Purification: by gel filtration

Gewinner, C.; Wang, Z.C.; Richardson, A.; Teruya-Feldstein, J.; Etemadmoghadam, D.; Bowtell, D.; Barretina, J.; Lin, W.M.; Rameh, L.; Salmena, L.; Pandolfi, P.P.; Cantley, L.C. Evidence that inositol polyphosphate 4-phosphatase type II is a tumor suppressor that inhibits PI3K signaling (2009), Cancer Cell, 16, 115-125.
Organisms: Homo sapiens
Substrates and products: D-myo-phosphatidylinositol-3,4-bisphosphate + H2O -> D-myo-inositol 4-phosphate + phosphate (prefered substrate); has no effect on phosphatidylinositol-1,3,4-triphosphate
Function: malfunction (knocking down the expression of INPP4B in human epithelial cells, like knockdown of PTEN, results in enhanced Akt activation and anchorage-independent growth and enhanced overall motility. INPP4B knockdown results in increased migratory and invasive behavior of mammary epithelial cells. Dual knockdown of INPP4B and PTEN results in cellular senescence and causes a more prolonged phosphorylation of AKT at Thr308 than that caused by knocking down either protein alone. INPP4B knockdown in MCF-10A mammary epithelial cells results in distorted acini architecture in three-dimensional culture); physiological function (overexpression of INPP4B in SUM149 cells in a xenograft mouse model results in reduced tumor growth. Loss of heterozygosity at the INPP4B locus in a majority of basal-like breast cancers, as well as in a significant fraction of ovarian cancers, which correlates with lower overall patient survival, suggesting that INPP4B is a tumor suppressor)
Expression: down-regulated (knockdown of INPP4B expression by shRNA)
Source tissue: mammary epithelial cell; MCF-10A cell; present in HMEC cells. Total level of INPP4B is approximately 2-3fold higher in SUM149 cells expressing Flag-INPP4B, compared with levels in control SUM149 cells
Variants: rescue construct pLXSN/Flag-INPP4BR harbors two silent mutations at Ser687 to render it resistant to shRNA-INPP4B-1 knockdown. The catalytic-dead pLXSN/Flag-INPP4BR construct harbors a Cys842Ala mutation to abolish phosphatase activity as well as two silent mutations at Ser687 to avoid knockdown
Cloning: pLXSN-Flag-INPP4B expressed in 293T cells or in SUM149 cells subcutaneously injected into nude mice
Application: medicine (decreased expression of INPP4B correlates with poor outcome in both breast cancer and ovarian cancer patients, whereby the PI3K pathway is likely to play a major role in driving this subset of cancers. Loss of INPP4B expression may provide a marker for selecting patients who will respond to PI3K drugs)

Ivetac, I.; Gurung, R.; Hakim, S.; Horan, K.A.; Sheffield, D.A.; Binge, L.C.; Majerus, P.W.; Tiganis, T.; Mitchell, C.A. Regulation of PI(3)K/Akt signalling and cellular transformation by inositol polyphosphate 4-phosphatase-1 (2009), EMBO Rep., 10, 487-493.
Organisms: Mus musculus
Function: malfunction (in mouse embryonic fibroblasts lacking 4-ptase-1 (-/-MEFs), the Akt-pleckstrin homology domain is constitutively membrane-associated both in serum-starved and agonist-stimulated cells. 4-Ptase-1-deficient cells show increased Akt signalling. Loss of 4-ptase-1 results in increased cell proliferation and decreased apoptosis. Loss of function of 4-ptase-1 leads to increased and sustained growth factor-stimulated levels of pSer473/Thr308-Akt and Akt phospho-substrates); physiological function (4-ptase-1 controls the activation of Akt and thereby cell proliferation, survival and tumorigenesis. In mouse embryonic fibroblasts (+/+MEFs), the Akt-pleckstrin homology domain is detected at the plasma membrane following serum stimulation)
Expression: up-regulated (level of 4-ptase-1 protein expressed in reconstituted embryonic fibroblasts reveals a 5fold increase relative to endogenous 4-ptase-1 in +/+MEFs)
Source tissue: embryonic fibroblast cell line
Cloning: full-length 4-ptase-1 cDNA subcloned into the EcoRI site of pWzl-Hygromycin vector

Sachs, A.; David, S.; Haider, N.; Nystuen, A. Patterned neuroprotection in the Inpp4a(wbl) mutant mouse cerebellum correlates with the expression of Eaat4 (2009), PLoS ONE, 4, e8270.
Organisms: Mus musculus
Function: malfunction (Inpp4a weeble mutant has a frame shift mutation in Inpp4a and is characterized by an early onset recessive cerebellar ataxia. In the Inpp4a weeble mutant, Purkinje cells are lost in a specific temporal and spatial pattern: Purkinje cells are lost at early perinatal timepoints. Prior to the appearance of climbing fibers in the developing molecular layer, the Inpp4a weeble mutant has a normal complement of Purkinje cells and they are properly positioned, degeneration and reactive gliosis are present at postnatal day 5 and progress rapidly in a defined pattern of patches. Purkinje cell loss in the Inpp4awbl mutant is due to glutamate excitotoxicity initiated by the climbing fiber, whereby Eaat4 may exert a protective effect)
Expression: up-regulated (expression of INPP4A is uniform across the cerebellum and the Purkinje cells)
Source tissue: cerebellar Purkinje cell (restricted to the Purkinje cell soma and their dendrites in the molecular layer); cerebellum

Marjanovic, J.; Wilson, M.; Zhang, C.; Zou, J.; Nicholas, P.; Majerus, P. The role of inositol polyphosphate 4-phosphatase 1 in platelet function using a weeble mouse model (2011), Adv. Enzyme Regul., 51, 101-105.
Organisms: Mus musculus
Natural substrates and products: 1-phosphatidyl-1D-myo-inositol 3,4-bisphosphate + H2O -> 1-phosphatidyl-1D-myo-inositol 3-phosphate + phosphate
Function: malfunction (ananlysis of the role of 4-phosphatase I in the regulation of PtdIns(3,4)P2 in platelets in the weeble mouse model, the mice are viable, but lack platelet 4-phosphatase I, overview. Weeble chimeric mice have a propensity for thrombosis using a carotid artery injury model); physiological function (PtdIns(3,4)P2 is important for platelet function and stabilizes platelet aggregates, role of inositol polyphosphate 4-phosphatase 1 in regulation of PtdIns(3,4)P2 and of platelet function, overview)
Source tissue: blood platelet

Hodgson, M.C.; Shao, L.J.; Frolov, A.; Li, R.; Peterson, L.E.; Ayala, G.; Ittmann, M.M.; Weigel, N.L.; Agoulnik, I.U. Decreased expression and androgen regulation of the tumor suppressor gene INPP4B in prostate cancer (2011), Cancer Res., 71, 572-582.
Organisms: Homo sapiens
Natural substrates and products: 1-phosphatidyl-myo-inositol 3,4-bisphosphate + H2O -> 1-phosphatidyl-1D-myo-inositol 3-phosphate + phosphate
Substrates and products: inositol polyphosphate 4-phosphatase type II is a class II phosphatase that preferentially hydrolyzes the 4 position of PI(3,4)P2
Function: malfunction (silenced INPP4B expression in malignant proerythroblast is associated with increased activated-Akt levels that can be alleviated by the reexpression of INPP4B. Knockdown of INPP4B in LNCaP cells enhances proliferation); INPP4B is regulated by androgens at the level of transcription. INPP4B mRNA expression is induced in both LNCaP and VCaP AR-expressing prostate cancer cells. INPP4B and PTEN expression are correlated with the recurrence rate of patients with high and low expression levels of the proliferation marker Ki67; physiological function (INPP4B regulates proliferation and Akt phosphorylation in prostate cancer cells)
Expression: up-regulated (optimal induction of INPP4B by an androgen receptor required the expression of the transcriptional coactivator NCoR)
Source tissue: commercial preparation (recombinant enzyme); LNCaP cell; INPP4B expression is evaluated by quantitative RT-PCR; prostate cancer cell; prostate gland; VCaP cell

Fedele, C.G.; Ooms, L.M.; Ho, M.; Vieusseux, J.; OToole, S.A.; Millar, E.K.; Lopez-Knowles, E.; Sriratana, A.; Gurung, R.; Baglietto, L.; Giles, G.G.; Bailey, C.G.; Rasko, J.E.; Shields, B.J.; Price, J.T.; Majerus, P.W.; Sutherland, R.L.; Tiganis, T.; McLean, C.A.; Mitchell, C.A. Inositol polyphosphate 4-phosphatase II regulates PI3K/Akt signaling and is lost in human basal-like breast cancers (2010), Proc. Natl. Acad. Sci. USA, 107, 22231-22236.
Organisms: Homo sapiens
Function: malfunction (inositol polyphosphate 4-phosphatase-II knockdown in estrogen receptor-positive breast cancer cells increased Akt activation, cell proliferation, and xenograft tumor growth); physiological function (quantitative real-time reverse-transcription PCR analysis, inositol polyphosphate 4-phosphatase-II , INPP4B, functions as a tumor suppressor by negatively regulating normal and malignant mammary epithelial cell proliferation through regulation of the PI3K/Akt signaling pathway, and that loss of INPP4B protein is a marker of aggressive basal-like breast carcinomas)
Source tissue: breast cancer cell (primary, the enzyme is expressed in nonproliferative estrogen receptor-positive cells in the normal breast, and in estrogen receptor-positive, but not negative, breast cancer cell lines); BT-474 cell; MCF-7 cell; INPP4B protein expression is frequently lost in primary human breast carcinomas, associated with high clinical grade and tumor size and loss of hormone receptors and is lost most commonly in aggressive basal-like breast carcinomas; no expression in MDA MB 231 cells, Hs578T cells, and BT-549cells. Colocalization of INPP4B and the proliferation marker, Ki-67, in breast lobules; T-47D cell

Balakrishnan, A.; Chaillet, J.R. Role of the inositol polyphosphate-4-phosphatase type II Inpp4b in the generation of ovarian teratomas (2013), Dev. Biol., 373, 118-129.
Organisms: Mus musculus
Function: malfunction (the insertion of Tgkd 3 of the Inpp4b gene is associated with decreased expression of Inpp4b and changes in intracellular PI3 Kinase/AKT signaling in follicular granulosa cells. This is associated with several follicular defects including oocytes trapped within luteinized follicles)
Expression: down-regulated (Tgkd allele is associated with a decrease in Inpp4b expression)
Source tissue: ovary cancer cell

Aich, J.; Mabalirajan, U.; Ahmad, T.; Agrawal, A.; Ghosh, B. Loss-of-function of inositol polyphosphate-4-phosphatase reversibly increases the severity of allergic airway inflammation (2012), Nat. Commun., 3, 877.
Organisms: Mus musculus
Function: malfunction (lung-specific knockdown of INPP4A by siRNA induces spontaneous inflammation in mice possibly by activating the PI3K-Akt pathway. In mice with experimental asthma, further knockdown of INPP4A by siRNA leads to a severe asthma phenotype, whereas overexpression of INPP4A reverses airway hyper-responsiveness (AHR) and airway inflammation in allergic mice)

Khanna, K.; Chaudhuri, R.; Aich, J.; Pattnaik, B.; Panda, L.; Prakash, Y.S.; Mabalirajan, U.; Ghosh, B.; Agrawal, A. Secretory inositol polyphosphate 4-phosphatase protects against airway inflammation and remodeling (2018), Am. J. Respir. Cell Mol. Biol., 60, 399-412 .
Organisms: Homo sapiens, Mus musculus
Function: physiological function INPP4a is secreted by airway epithelial cells and extracellular INPP4A critically inhibits airway inflammation and remodeling. INPP4A is present in blood and broncho-alveolar lavage fluid and is reduced in asthma patients. Cultured airway epithelial cells secrete enzymatically active INPP4A in extracellular vesicles and in a free form. Extracellular vesicles-mediated INPP4A is transferred from epithelial cells to fibroblasts. Inhibition of this transfer increases fibroblast proliferation [Homo sapiens]; physiological function INPP4a is secreted by airway epithelial cells and extracellular INPP4A critically inhibits airway inflammation and remodeling. INPP4A is present in blood and broncho-alveolar lavage fluid and is reduced in mice with allergic airway inflammation. In mice with allergic airway inflammation as well as naive mice, antibody-mediated neutralization of extracellular INPP4A potentiates PI3K/Akt signaling and induces airway hyperresponsiveness, with prominent airway remodeling, sub-epithelial fibroblast proliferation and collagen deposition [Mus musculus]
Localisation: extracellular [Homo sapiens, Mus musculus]
Source tissue: epithelium airway epithelial cell [Homo sapiens, Mus musculus]

Sung, J.Y.; Na, K.; Kim, H.S. Down-regulation of inositol polyphosphate 4-phosphatase type II expression in colorectal carcinoma (2017), Anticancer Res., 37, 5525-5531 .
Organisms: Homo sapiens
Source tissue: DLD-1 cell; HCT-116 cell; SW-620 cell; WiDr cell
Application: medicine (colorectal carcinoma cell lines HCT-116, SW-620, DLD-1, and WiDr express significantly lower levels of INPP4B protein than the normal colonic epithelial cell lines CCD-841 CoTr and FHC. INPP4B mRNA expression in the colorectal carcinoma cell lines is significantly lower than in the normal colonic epithelial cells. Normal colonic mucosa displays uniform and strong-to-moderate INPP4B immunoreactivity, whereas 60.7% and 76.5% of the primary and metastatic colorectal carcinoma tissue samples exhibit reduced INPP4B expression, respectively)

Rijal, S.; Fleming, S.; Cummings, N.; Rynkiewicz, N.K.; Ooms, L.M.; Nguyen, N.Y.; Teh, T.C.; Avery, S.; McManus, J.F.; Papenfuss, A.T.; McLean, C.; Guthridge, M.A.; Mitchell, C.A.; Wei, A.H. Inositol polyphosphate 4-phosphatase II (INPP4B) is associated with chemoresistance and poor outcome in AML (2015), Blood, 125, 2815-2824 .
Organisms: Homo sapiens
Variants: C842A loss of catalytic activity
Application: medicine in acute myeloid leukemia, isoform IPNPP4B is significantly overexpressed, in association with reduced responses to chemotherapy, early relapse, and poor overall survival, independent of other risk factors. Ectopic overexpression of INPP4B confers leukemic resistance to cytosine arabinoside, daunorubicin, and etoposide. Expression of phosphatase inert variant C842A fails to abrogate resistance of acute myeloid leukemiacells to chemotherapy in vitro or in vivo. Targeted suppression of endogenously overexpressed INPP4B by RNAi sensitizes acute myeloid leukemia cell lines and primary acute myeloid leukemia to chemotherapy

Zhang, B.; Wang, W.; Li, C.; Liu, R. Inositol polyphosphate-4-phosphatase type II plays critical roles in the modulation of cadherin-mediated adhesion dynamics of pancreatic ductal adenocarcinomas (2018), Cell Adh. Migr., 12, 548-563 .
Organisms: Homo sapiens
Source tissue: adenocarcinoma cell (pancreatic ductal adenocarcinoma); AsPC-1 cell; BxPC-3 cell; PANC-1 cell; SW-1990 cell
Application: medicine (INPP4B manipulates cadherin switch in certain pancreatic ductal adenocarcinoma cell lines through a phosphorylated AKT-inactivation. The knockdown of INPP4B in AsPC-1 cells results in a more invasive phenotype, and overexpression of INPP4B in PANC-1 leads to partial reversion of mesenchymal status and impediment of in vitro invasion but not migration. E-cadherin is enriched in the early and sorting endosomes containing INPP4B which enables its recycling rather than degradation. INPP4B acts as an tumor suppressor in pancreatic ductal adenocarcinomas which attenuates AKT activation and participates in preservation of E-cadherin in endocytic pool and cellular membrane)

Morioka, S.; Nigorikawa, K.; Sasaki, J.; Hazeki, K.; Kasuu, Y.; Sasaki, T.; Hazeki, O. Myeloid cell-specific inositol polyphosphate-4-phosphatase type I knockout mice impair bacteria clearance in a murine peritonitis model (2016), Innate Immun., 22, 444-451 .
Organisms: Mus musculus
Function: physiological function (in myeloid cell-specific Inpp4a-conditional knockout mice, macrophages show increased Akt phosphorylation and reduced production of inflammatory cytokines in response to LPS or Escherichia coli in vitro. The Inpp4a knockout mice survive for a shorter time than wild type mice after i.p. infection with Escherichia coli, with less production of inflammatory cytokines. Escherichia coli clearance from blood and lung is significantly impaired in the knockout mice)

Li, D.; Yang, J.; Ma, H.; Sun, C.; Feng, R. Inositol polyphosphate-4-phosphatase type II and rucaparib treatment inhibit the growth of osteosarcoma cells dependent on phosphoinositide 3-kinase/protein kinase B pathway (2018), J. Cell. Biochem., 119, 9899-9909 .
Organisms: Homo sapiens
Source tissue: SAOS-2 cell; U2-OS cell
Application: medicine (INPP4B is low expressed in osteosarcoma tissues and in osteosarcoma cell lines. INPP4B overexpression significantly decreases cell viability and induces apoptosis in SaOS2 and U2OS cells. Combination of INPP4B overexpression and poly-ADP ribose polymerase inhibitor rucaparib declines Myc, cyclin E1 and cyclin D1 expressions, enhances Bad, Bax, and cleaves caspase3 expressions, and blocks PI3K/AKT signal pathway in SaOS2 and U2OS cells. Combination of INPP4B overexpression and rucaparib inhibits tumor formation in vivo)

Li, H.; Wu, X.; Hou, S.; Malek, M.; Kielkowska, A.; Noh, E.; Makondo, K.J.; Du, Q.; Wilkins, J.A.; Johnston, J.B.; Gibson, S.B.; Lin, F.; Marshall, A.J. Phosphatidylinositol-3,4-bisphosphate and its binding protein lamellipodin regulate chemotaxis of malignant B lymphocytes (2016), J. Immunol., 196, 586-595 .
Organisms: Homo sapiens
Function: physiological function (cells expressing wild-type, but not catalytically inactive inositol polyphosphate 4-phosphatase show impaired phosphatidylinositol-3,4-bisphosphate responses induced by chenomkine SDF-1 and reduced migration in Transwell chamber assays. Phosphatidylinositol-3,4-bisphosphate depletion in primary chronic lymphocytic leukemia cells significantly impairs their migration capacity. Phosphatidylinositol-3,4-bisphosphate depletion reduces both overall motility and migration directionality in the presence of a stable chemokine gradient)
Source tissue: B-cell (from chronic lymphocytic leukemia patients); RAJI cell

Reed, D.E.; Shokat, K.M. INPP4B and PTEN loss leads to PI-3,4-P2 accumulation and inhibition of PI3K in TNBC (2017), Mol. Cancer Res., 15, 765-775 .
Organisms: Homo sapiens
Application: medicine (in Triple-negative breast cancer cells, which lack expression of estrogen receptor, progesterone receptor, and amplification of HER2/Neu, silencing isoform INPP4B decreases basal phospho-Akt (pAkt) and cellular proliferation, and in most cases sensitizes cells to phosphatidylinositol-3-kinase PI3K-alpha and PI3K-beta isoform-specific inhibitors. Overexpression of INPP4B desensitizes cells to PI3K inhibitors in a phosphatase activity-dependent manner)

Zhang, M.; Suarez, E.; Vasquez, J.L.; Nathanson, L.; Peterson, L.E.; Rajapakshe, K.; Basil, P.; Weigel, N.L.; Coarfa, C.; Agoulnik, I.U. Inositol polyphosphate 4-phosphatase type II regulation of androgen receptor activity (2018), Oncogene, 38, 1121-1135 .
Organisms: Homo sapiens, Mus musculus
Function: physiological function (INPP4B suppresses Akt and PKC signaling pathways and modulates androgen receptor transcriptional activity in normal mouse prostate. Tumor suppressor PTEN protein levels and phosphorylation of S380 are the same in Inpp4b-/- and wild-type males) [Mus musculus]
Source tissue: LNCaP cell [Homo sapiens]; prostate gland [Mus musculus]; VCaP cell [Homo sapiens]
Application: medicine (in prostate cancer cell lines INPP4B regulates androgen recetor transcriptional activity and the oncogenic signaling pathways Akt and PKC. In prostate cancer patient cohorts, a positive correlation between INPP4B expression and both androgen receptor mRNA levels and transcriptional output exists) [Homo sapiens]

Nigorikawa, K.; Hazeki, K.; Sasaki, J.; Omori, Y.; Miyake, M.; Morioka, S.; Guo, Y.; Sasaki, T.; Hazeki, O. Inositol polyphosphate-4-phosphatase type I negatively regulates phagocytosis via dephosphorylation of phagosomal PtdIns(3,4)P2 (2015), PLoS ONE, 10, e0142091 .
Organisms: Mus musculus
Function: physiological function (Raw264.7 cells that express shRNA against isoform Inpp4a show significantly increased phagocytic activity. Macrophages from Inpp4a knockout mice show similar increases in the phagocytic activity. Inpp4a is recruited to the phagosome membrane by a mechanism other than the direct interaction with Rab5. The level of PtdIns(3,4)P2 increases on the phagosome of shRNA-treated cells, while the level of PtdIns(3)P significantly decreases)
Source tissue: RAW-264.7 cell

Enzyme: EC 3.1.3.66: phosphatidylinositol-3,4-bisphosphate 4-phosphatase.
KEGG pathways: Inositol phosphate metabolism
MetaCyc pathways: 3-phosphoinositide degradation
Norris 1995, Protein: INPP4A (Q96PE3) [Homo sapiens]; Inpp4a (Q62784) [Rattus norvegicus]
Norris 1997a, Protein: INPP4A (Q96PE3) (inositol polyphosphate 4-phosphatase type II) [Homo sapiens]; Inpp4b (Q9QWG5) (inositol polyphosphate 4-phosphatase type II) [Rattus norvegicus]
Sharma 2008, Protein: INPP4A (Q96PE3)
Sharma 2008, Names used: inositol polyphosphate 4 phosphatase A; INPP4A
Jeynov 2006, Names used: phosphoinositide 4-phosphatase
Barnache 2006, Names used: phosphatidylinositol 4-phosphatase type II; PI-4-phosphatase II
Thole 2008, Protein: SAC7 (Q9C5G5)
Thole 2008, Names used: phosphatidylinositol-4-phosphate phosphatase; RHD4; Sac1p-like phosphoinositide phosphatase
Gewinner 2009, Names used: inositol polyphosphate 4-phosphatase type II; INPP4B
Ivetac 2009, Names used: 4-ptase-1; inositol polyphosphate 4-phosphatase-1
Sachs 2009, Names used: inositol polyphosphate 4-phosphatase type I; INPP4A
Marjanovic 2011, Names used: inositol polyphosphate 4-phosphatase 1
Hodgson 2011, Protein: gene INPP4B
Hodgson 2011, Names used: inositol polyphosphate 4-phosphatase type II; INPP4B
Fedele 2010, Names used: inositol polyphosphate 4-phosphatase II; INPP4B
Balakrishnan 2013, Names used: INPP4B
Aich 2012, Names used: INPP4A
Khanna 2018, Protein: INPP4A (Q96PE3) [Homo sapiens]; Inpp4a (Q9EPW0) [Mus musculus]
Khanna 2018, Names used: INPP4A [Homo sapiens, Mus musculus]
Sung 2017, Protein: INPP4B (O15327)
Rijal 2015, Protein: INPP4B (O15327)
Rijal 2015, Names used: INPP4B
Zhang 2018a, Protein: INPP4B (O15327)
Morioka 2016, Protein: Inpp4a (Q9EPW0)
Morioka 2016, Names used: INPP4A
Li 2018, Protein: INPP4B (O15327)
Li 2018, Names used: INPP4B
Li 2016, Protein: INPP4B (O15327)
Reed 2017, Protein: INPP4B (O15327)
Zhang 2018b, Protein: INPP4B (O15327) [Homo sapiens]; Inpp4b (Q6P1Y8) [Mus musculus]
Zhang 2018b, Names used: INPP4B [Mus musculus]
Nigorikawa 2015, Protein: Inpp4a (Q9EPW0)